Reaction catalysed:
- glutathione disulfide + CoA = CoA-glutathione + glutathione
Rhea reactions: glutathione disulfide + CoA = CoA-glutathione + glutathione (RHEA:13125)

This is EC 1.8.4.3, glutathione--CoA-glutathione transhydrogenase.
Class: Oxidoreductases (EC 1.-.-.-) > Acting on a sulfur group of donors (EC 1.8.-.-) > With a disulfide as acceptor (EC 1.8.4.-)
